SynGO synapse annotation of Nrxn1
GO-CAM causal activity model. Organism: Mus musculus.
Rationale: Nrxn1/3 - Cbln1/2 trans-synaptic signaling complexes differentially control NMDA- and AMPA-receptors in different synapses in diverse neural circuits without regulating synapse or spine formation. The Neurexin alternative splicing site 4 (SS4) is critical to these signaling pathways. Summary of paper figures; Figure 1: Constitutive Cbln2 deletion increases AMPAR-EPSCs and suppresses NMDAR-EPSCs at CA1→subiculum synapses formed on both burst- and regular-spiking subiculum neurons, and additionally blocks NMDAR-dependent LTP in regular-spiking neurons without affecting cAMP-dependent LTP in burst-spiking neurons. Figure 2: Constitutive Cbln2 deletion impairs contextual memory in the two-chamber avoidance test. Figure 3: Constitutive Cbln2 deletion does not alter the overall synapse density in the subiculum. Figure 4: Constitutive Cbln2 deletion occludes regulation of postsynaptic AMPAR- and NMDAR-EPSCs by presynaptic Nrxn1SS4+ and Nrxn3SS4+, respectively. Figure 5: Cbln1 and Cbln2 double KO in the subiculum phenocopies the Cbln2 single KO at CA1→subiculum synapses. Figure 6: Nrxn1SS4+ - Cbln2 signaling controls NMDAR-EPSCs but not AMPAR-EPSCs in the PFC, whereas Nrxn3SS4+-Cbln2 signaling does not regulate either AMPAR- or NMDAR-EPSCs in the PFC. Figure 7: Constitutive Cbln2 deletion does not alter the overall synapse density in the PFC. Figure 8: Nrxn3SS4+ - Cbln1 signaling controls AMPAR-EPSCs in the cerebellum, but in this brain region Nrxn1SS4+ - Cbln1 signaling has no effect.. Experimental description: M&M: "The Cbln1 conditional KO and Cbln2 conditional/constitutive KO mouse lines were described in Seigneur and Südhof, 2017. SS4 +conditional knockin (cKI) mice of Nrxn1 and Nrxn3 were described previously (Aoto et al., 2013; Dai et al., 2019; Dai et al., 2021). All mice above were maintained on a mixed C57BL/6/SV129/CD1 (wild type) background."
Gene products: Nrxn1

Annotated activities:
1. activity of Nrxn1 [cell fractionation, confocal microscopy, electrophysiology assay, immunodetection assay, knockout, qualitative western immunoblotting: PMID 36205393]
   part of: trans-synaptic signaling, modulating synaptic transmission (occurs in glutamatergic synapse (part of cerebral cortex)) [PMID 36205393]

2. activity of Nrxn1 [cell fractionation, confocal microscopy, electrophysiology assay, immunodetection assay, knockout, qualitative western immunoblotting: PMID 36205393]
   part of: trans-synaptic signaling, modulating synaptic transmission (occurs in glutamatergic synapse (part of hippocampal formation)) [PMID 36205393]